Caption: Hypothetical biosynthetic pathway for stilbene formation in Pinaceae []. Circles with dotted lines depict 11 stilbenes detected in the needles of spruce Picea jezoensis: trans- and cis-astringin [,], trans- and cis-piceid [,], trans- and cis-isorhapontin [,], trans-piceatannol [], trans- and cis-resveratrol [,], and trans- and cis-isorhapontigenin [,]. Trans-astringin [], trans-piceid [], and trans-isorhapontin [] marked with thick dotted lines because the content of these compounds is much higher than the other stilbenes. The peak numbers for detected stilbenes in square brackets are shown as in .
Paper: The Bark of the Spruce Picea jezoensis Is a Rich Source of Stilbenes. Andrey R. Suprun, et al. Metabolites. 2021 Nov;11(11):714. PMC8625855, F2
Pathway figure: Bark of the Spruce Picea jezoensis Is a Rich Source of Stilbenes
